Organism: Nostoc sp. (strain PCC 7120 / SAG 25.82 / UTEX 2576)

Sub-pathway: (R)-pantoate from 3-methyl-2-oxobutanoate
Step 1 of 2: 3-methyl-2-oxobutanoate hydroxymethyltransferase, gene panB (all1522), UniProt Q8YWS8, EC 2.1.2.11
  (6R)-5,10-methylene-5,6,7,8-tetrahydrofolate + 3-methyl-2-oxobutanoate + H2O = 2-dehydropantoate + (6S)-5,6,7,8-tetrahydrofolate [RHEA:11824]
  Cofactors: Mg(2+)
  Location: Cytoplasm
  Function: Catalyzes the reversible reaction in which hydroxymethyl group from 5,10-methylenetetrahydrofolate is transferred onto alpha-ketoisovalerate to form ketopantoate.
  Evidence for the pathway: by sequence model
Step 2 of 2: 2-dehydropantoate 2-reductase, gene all1319, UniProt Q8YX96, EC 1.1.1.169
  (R)-pantoate + NADP(+) = 2-dehydropantoate + NADPH + H(+) [RHEA:16233]
  Location: Cytoplasm
  Evidence for the pathway: by similarity

Sub-pathway: beta-alanine from L-aspartate
Step 1 of 1: Aspartate 1-decarboxylase, gene panD (all3569), UniProt Q8YR79, EC 4.1.1.11
  L-aspartate + H(+) = beta-alanine + CO2 [RHEA:19497]
  Cofactors: pyruvate
  Location: Cytoplasm
  Evidence for the pathway: by sequence model

Sub-pathway: (R)-pantothenate from (R)-pantoate and beta-alanine
Step 1 of 1: Bifunctional pantoate ligase/cytidylate kinase, gene panC/cmk (alr2936), UniProt Q8YSZ3, EC 6.3.2.1, 2.7.4.25
  (R)-pantoate + beta-alanine + ATP = (R)-pantothenate + AMP + diphosphate + H(+) [RHEA:10912]
  CMP + ATP = CDP + ADP [RHEA:11600]
  dCMP + ATP = dCDP + ADP [RHEA:25094]
  Location: Cytoplasm
  Function: Catalyzes the condensation of pantoate with beta-alanine in an ATP-dependent reaction via a pantoyl-adenylate intermediate.
  Function: Catalyzes the transfer of a phosphate group from ATP to either CMP or dCMP to form CDP or dCDP and ADP, respectively.
  Evidence for the pathway: by sequence model

Pathway: (R)-pantothenate biosynthesis (cofactor biosynthesis) in Nostoc sp. (strain PCC 7120 / SAG 25.82 / UTEX 2576).
